DNAJB12 (DnaJ (Hsp40) homolog, subfamily B, member 12)
Signalling relations curated in SPIKE. Organism: Homo sapiens.

- Interacts with: TNFRSF1A (Y2H) [PMID 14743216, 17145710]